Reaction: 8-Methyl-6-nonenoic acid <=> (6E)-8-Methylnon-6-enoyl-CoA
KEGG reaction R12628

Equation
8-Methyl-6-nonenoic acid <=> (6E)-8-Methylnon-6-enoyl-CoA

Compounds
8-Methyl-6-nonenoic acid (C18202, C10H18O2)
(6E)-8-Methylnon-6-enoyl-CoA (C22289, C31H52N7O17P3S)

Pathways
Biosynthesis of various alkaloids (map00996)
Metabolic pathways (map01100)
Biosynthesis of secondary metabolites (map01110)

Comment
unclear reaction

References
Stewart C Jr et al. The Pun1 gene for pungency in pepper encodes a putative acyltransferase. Plant J 42:675-88 (2005) PMID:15918882
